# MAP3K7 (mitogen-activated protein kinase kinase kinase 7)

Organism: Homo sapiens
Source: PhosphoSitePlus kinase-substrate dataset
Notation: residue and position, then seven residues on each side, with modifiable residues in lower case

Substrates (28):
- TIPE2 (TNF alpha induced protein 8 like 2): S3 _____MEsFSSKSLA (in vivo)
- HIPK2 (homeodomain interacting protein kinase 2): Y361 SkAVCstyLQsRYyR in Pkinase (in vivo)
- TUBB (tubulin beta class I): T166 yPDrIMNtFsVVPsP in Tubulin (in vitro)
- PRKAA2 (protein kinase AMP-activated catalytic subunit alpha 2): T172 sDGEFLRtsCGsPNy in Pkinase (in vivo and in vitro)
- FLNA (filamin A): T1286 sVDARALtQtGGPHV in Filamin (in vitro)
- HDAC4 (histone deacetylase 4): S246 FPLRkTAsEPNLKLR (in vivo)
- RAB8A (RAB8A, member RAS oncogene family): T72 AGQERFRtITTAyyR in Ras (in vitro)
- TAB1 (TGF-beta activated kinase 1 (MAP3K7) binding protein 1): S452 STNTHTQssSSssDG (in vivo and in vitro); S456 HTQssSSssDGGLFR (in vivo and in vitro); S457 TQssSSssDGGLFRS (in vivo and in vitro); S453 TNTHTQssSSssDGG (in vivo and in vitro)
- RBMX (RNA binding motif protein X-linked): T216 PRDDGystkDsyssR in RBM1CTR (in vitro)
- LDHA (lactate dehydrogenase A): T3 _____MAtLkDQLIy (in vitro)
- E2F1 (E2F transcription factor 1): S337 IVsPPPSsPPSSLTT (in vivo)
- POLD2 (DNA polymerase delta 2, accessory subunit): T33 RVPVATytNSSQPFR (in vitro)
- CDC25C (cell division cycle 25C): S216 sGLyRsPsMPENLNR in M-inducer_phosp (in vivo and in vitro)
- PTPN3 (protein tyrosine phosphatase non-receptor type 3): S359 PAMRRsLsVEHLETK (in vitro)
- PKP2 (plakophilin 2): S82 GNLHRtssVPEyVyN (in vivo and in vitro)
- HDAC7 (histone deacetylase 7): S155 FPLRKtVsEPNLkLR (in vivo and in vitro)
- GAPVD1 (GTPase activating protein and VPS9 domains 1): T1013 LGPDRFstLtDDPsP (in vitro); S1012 DLGPDRFstLtDDPs (in vitro)
- IKBKB (inhibitor of nuclear factor kappa B kinase subunit beta): S177 AkELDQGsLCtsFVG in Pkinase (in vitro); S181 DQGsLCtsFVGTLQy in Pkinase (in vitro)
- RAB1A (RAB1A, member RAS oncogene family): T75 AGQERFRtItSSyyR in Ras (in vivo and in vitro)
- HDAC5 (histone deacetylase 5): S259 FPLRkTAsEPNLKVR (in vivo)
- TUBA1B (tubulin alpha 1b): T334 DVNAAIAtIktkrsI in Tubulin_C (in vitro)
- EEF1A1 (eukaryotic translation elongation factor 1 alpha 1): T261 ykIGGIGtVPVGrVE in GTP_EFTU_D2 (in vitro)
- HNRNPA2B1 (heterogeneous nuclear ribonucleoprotein A2/B1): T176 IVLQkyHtINGHNAE in RRM_1 (in vitro)
- ATAT1 (alpha tubulin acetyltransferase 1): S237 GDIkPYSsSDREFLK (in vivo and in vitro)
- KSR1 (kinase suppressor of ras 1): S406 TRLRRtEsVPsDINN (in vivo and in vitro)
- HSP90B1 (heat shock protein 90 beta family member 1): S674 yQtGkDIstNyyAsQ in HSP90 (in vitro); T669 MkAQAyQtGkDIstN in HSP90 (in vitro); T675 QtGkDIstNyyAsQk in HSP90 (in vitro)
- EIF4B (eukaryotic translation initiation factor 4B): S230 kyRDRyDsDRyRDGy (in vitro)
- MAP3K7 (mitogen-activated protein kinase kinase kinase 7): T184 GtACDIQtHMtNNKG in PK_Tyr_Ser-Thr (in vivo and in vitro); S192 HMtNNKGsAAWMAPE in PK_Tyr_Ser-Thr (in vivo); T187 CDIQtHMtNNKGsAA in PK_Tyr_Ser-Thr (in vivo and in vitro); T178 LKICDFGtACDIQtH in PK_Tyr_Ser-Thr (in vivo); T187 CDIQtHMtNNKGsAA in PK_Tyr_Ser-Thr (in vivo, mouse kinase)
